Malathion
Coturnix japonica, Comparative Toxicogenomics Database, MeSH D008294

Interactions in context:
- Malathion inhibits the reaction [Triiodothyronine binds to TTR protein] (PMID 13129501)
